Wu2010 - Rheumatoid arthritis map layout updated (BioModels MODEL2302140001) (part 2 of 4)

Publication: doi:10.1371/journal.pone.0010137

- JUNB [c10]: symbol s229; rna; initial 0. http://www.ncbi.nlm.nih.gov/pubmed/18454843 PMID: 18454843 http://www.ncbi.nlm.nih.gov/pubmed/18452992 PMID: 18452992 http://www.ncbi.nlm.nih.gov/pubmed/12905466 PMID: 12905466
- JUNB [c10]: symbol s228; gene; initial 0. http://www.ncbi.nlm.nih.gov/pubmed/18454843 PMID: 18454843 http://www.ncbi.nlm.nih.gov/pubmed/18452992 PMID: 18452992 http://www.ncbi.nlm.nih.gov/pubmed/12905466 PMID: 12905466
- JUNB [Membrane]: symbol s183; protein; initial 0. http://www.ncbi.nlm.nih.gov/pubmed/18454843 PMID: 18454843 http://www.ncbi.nlm.nih.gov/pubmed/18452992 PMID: 18452992 http://www.ncbi.nlm.nih.gov/pubmed/12905466 PMID: 12905466
- JUND (phosphorylated) [Membrane]: symbol s907; protein; initial 0. http://www.ncbi.nlm.nih.gov/pubmed/17134501 PMID: 17134501 http://www.ncbi.nlm.nih.gov/pubmed/17515956 PMID: 17515956
- JUND [Membrane]: symbol s906; protein; initial 0. http://www.ncbi.nlm.nih.gov/pubmed/17134501 PMID: 17134501 http://www.ncbi.nlm.nih.gov/pubmed/17515956 PMID: 17515956
- KLRK1: symbol s1041; protein; in Membrane; initial 0. http://www.ncbi.nlm.nih.gov/pubmed/17515956 PMID: 17515956
- LBP: symbol s837; protein; in default; initial 0. http://www.ncbi.nlm.nih.gov/pubmed/17134501 PMID: 17134501 http://www.ncbi.nlm.nih.gov/pubmed/19563633 PMID: 19563633
- LBP/CD14: symbol s1205; complex; in Membrane; initial 0
- LCK (phosphorylated) [Membrane]: symbol s911; protein; initial 0. http://www.ncbi.nlm.nih.gov/pubmed/17665400 PMID: 17665400 http://www.ncbi.nlm.nih.gov/pubmed/17134501 PMID: 17134501
- LCK [Membrane]: symbol s773; protein; initial 0. http://www.ncbi.nlm.nih.gov/pubmed/17665400 PMID: 17665400 http://www.ncbi.nlm.nih.gov/pubmed/17134501 PMID: 17134501
- LCP2 (phosphorylated) [Membrane]: symbol s912; protein; initial 0. http://www.ncbi.nlm.nih.gov/pubmed/17134501 PMID: 17134501 http://www.ncbi.nlm.nih.gov/pubmed/19710928 PMID: 19710928
- LCP2 [Membrane]: symbol s767; protein; initial 0. http://www.ncbi.nlm.nih.gov/pubmed/17134501 PMID: 17134501 http://www.ncbi.nlm.nih.gov/pubmed/19710928 PMID: 19710928
- LEFTY2: symbol s914; protein; in default; initial 0. http://www.ncbi.nlm.nih.gov/pubmed/17134501 PMID: 17134501
- LTBP1: symbol s992; protein; in default; initial 0. http://www.ncbi.nlm.nih.gov/pubmed/17594488 PMID: 17594488 http://www.ncbi.nlm.nih.gov/pubmed/15479887 PMID: 15479887
- LY96: symbol s235; protein; in default; initial 0. http://www.ncbi.nlm.nih.gov/pubmed/19710928 PMID: 19710928
- LY96/TLR2,4: symbol s1204; complex; in Membrane; initial 0. http://www.ncbi.nlm.nih.gov/pubmed/19710928 PMID: 19710928
- MAP2K1 (phosphorylated) [nucleus]: symbol s459; protein; initial 0. http://www.ncbi.nlm.nih.gov/pubmed/12905466 PMID: 12905466
- MAP2K1 (phosphorylated) [Membrane]: symbol s320; protein; initial 0. http://www.ncbi.nlm.nih.gov/pubmed/12905466 PMID: 12905466
- MAP2K1 [Membrane]: symbol s319; protein; initial 0. http://www.ncbi.nlm.nih.gov/pubmed/12905466 PMID: 12905466
- MAP2K2 (phosphorylated) [nucleus]: symbol s460; protein; initial 0. http://www.ncbi.nlm.nih.gov/pubmed/17515956 PMID: 17515956
- MAP2K2 (phosphorylated) [Membrane]: symbol s455; protein; initial 0. http://www.ncbi.nlm.nih.gov/pubmed/17515956 PMID: 17515956
- MAP2K2 [Membrane]: symbol s454; protein; initial 0. http://www.ncbi.nlm.nih.gov/pubmed/17515956 PMID: 17515956
- MAP2K3 (phosphorylated) [Membrane]: symbol s444; protein; initial 0. http://www.ncbi.nlm.nih.gov/pubmed/18452992 PMID: 18452992 http://www.ncbi.nlm.nih.gov/pubmed/17515956 PMID: 17515956
- MAP2K3 [Membrane]: symbol s443; protein; initial 0. http://www.ncbi.nlm.nih.gov/pubmed/18452992 PMID: 18452992 http://www.ncbi.nlm.nih.gov/pubmed/17515956 PMID: 17515956
- MAP2K4 (phosphorylated) [Membrane]: symbol s158; protein; initial 0
- MAP2K4 [Membrane]: symbol s157; protein; initial 0. KEGG
- MAP2K6 (phosphorylated) [Membrane]: symbol s164; protein; initial 0. http://www.ncbi.nlm.nih.gov/pubmed/18452992 PMID: 18452992
- MAP2K6 [Membrane]: symbol s163; protein; initial 0. http://www.ncbi.nlm.nih.gov/pubmed/18452992 PMID: 18452992
- MAP3K1 (phosphorylated) [Membrane]: symbol s156; protein; initial 0. http://www.ncbi.nlm.nih.gov/pubmed/18452992 PMID: 18452992
- MAP3K1 [Membrane]: symbol s155; protein; initial 0. http://www.ncbi.nlm.nih.gov/pubmed/18452992 PMID: 18452992
- MAP3K14 (phosphorylated) [Membrane]: symbol s241; protein; initial 0. http://www.ncbi.nlm.nih.gov/pubmed/18452992 PMID: 18452992
- MAP3K14 [Membrane]: symbol s153; protein; initial 0. http://www.ncbi.nlm.nih.gov/pubmed/18452992 PMID: 18452992
- MAP3K2,3,4: symbol s959; protein; in Membrane; initial 0. http://www.ncbi.nlm.nih.gov/pubmed/18452992 PMID: 18452992 http://www.ncbi.nlm.nih.gov/pubmed/17134501 PMID: 17134501
- MAP3K5: symbol s370; protein; in Membrane; initial 0. http://www.ncbi.nlm.nih.gov/pubmed/19290479 PMID: 19290479
- MAP3K8 (phosphorylated): symbol s315; protein; in Membrane; initial 0. http://www.ncbi.nlm.nih.gov/pubmed/19290479 PMID: 19290479
- MAP4K4: symbol s154; protein; in Membrane; initial 0. http://www.ncbi.nlm.nih.gov/pubmed/18452992 PMID: 18452992 http://www.ncbi.nlm.nih.gov/pubmed/19563633 PMID: 19563633
- MAPK1 (phosphorylated) [Membrane]: symbol s324; protein; initial 0. http://www.ncbi.nlm.nih.gov/pubmed/19563633 PMID: 19563633 http://www.ncbi.nlm.nih.gov/pubmed/19290479 PMID: 19290479
- MAPK1 [Membrane]: symbol s323; protein; initial 0. http://www.ncbi.nlm.nih.gov/pubmed/19563633 PMID: 19563633 http://www.ncbi.nlm.nih.gov/pubmed/19290479 PMID: 19290479
- MAPK14 (phosphorylated) [Membrane]: symbol s168; protein; initial 0. http://www.ncbi.nlm.nih.gov/pubmed/18452992 PMID: 18452992 http://www.ncbi.nlm.nih.gov/pubmed/17652167 PMID: 17652167 http://www.ncbi.nlm.nih.gov/pubmed/19290479 PMID: 19290479
- MAPK14 [Membrane]: symbol s166; protein; initial 0. http://www.ncbi.nlm.nih.gov/pubmed/18452992 PMID: 18452992 http://www.ncbi.nlm.nih.gov/pubmed/17652167 PMID: 17652167 http://www.ncbi.nlm.nih.gov/pubmed/19290479 PMID: 19290479
- MAPK3: symbol s242; complex; in Membrane; initial 0
- MAPK7: symbol s961; protein; in Membrane; initial 0. http://www.ncbi.nlm.nih.gov/pubmed/17134501 PMID: 17134501
- MAPK8 (phosphorylated): symbol s159; protein; in Membrane; initial 0. http://www.ncbi.nlm.nih.gov/pubmed/17652167 PMID: 17652167 http://www.ncbi.nlm.nih.gov/pubmed/19290479 PMID: 19290479
- MAPKAPK2 (phosphorylated) [Membrane]: symbol s425; protein; initial 0. http://www.ncbi.nlm.nih.gov/pubmed/19290479 PMID: 19290479
- MAPKAPK2 (phosphorylated) [nucleus]: symbol s411; protein; initial 0. http://www.ncbi.nlm.nih.gov/pubmed/19290479 PMID: 19290479
- MAPKAPK2 [Membrane]: symbol s410; protein; initial 0. http://www.ncbi.nlm.nih.gov/pubmed/19290479 PMID: 19290479
- MAX (phosphorylated) [Membrane]: symbol s917; protein; initial 0. http://www.ncbi.nlm.nih.gov/pubmed/17134501 PMID: 17134501
- MAX [Membrane]: symbol s916; protein; initial 0. http://www.ncbi.nlm.nih.gov/pubmed/17134501 PMID: 17134501
- MDM2 (phosphorylated) [Membrane]: symbol s1105; protein; initial 0. http://www.ncbi.nlm.nih.gov/pubmed/19563633 PMID: 19563633
- MDM2 [c10]: symbol s1103; rna; initial 0. http://www.ncbi.nlm.nih.gov/pubmed/19563633 PMID: 19563633
- MDM2 [c10]: symbol s1102; gene; initial 0. http://www.ncbi.nlm.nih.gov/pubmed/19563633 PMID: 19563633
- MDM2 [Membrane]: symbol s1101; protein; initial 0. http://www.ncbi.nlm.nih.gov/pubmed/19563633 PMID: 19563633
- MEF2C (phosphorylated) [Membrane]: symbol s919; protein; initial 0. http://www.ncbi.nlm.nih.gov/pubmed/15496955 PMID: 15496955
- MEF2C [Membrane]: symbol s918; protein; initial 0. http://www.ncbi.nlm.nih.gov/pubmed/15496955 PMID: 15496955
- MET: symbol s1078; protein; in Membrane; initial 0. http://www.ncbi.nlm.nih.gov/pubmed/18205922 PMID: 18205922 http://www.ncbi.nlm.nih.gov/pubmed/17134501 PMID: 17134501
- MICB: symbol s909; protein; in default; initial 0. http://www.ncbi.nlm.nih.gov/pubmed/17515956 PMID: 17515956
- MICB/KLRK1/HCST: symbol s1202; complex; in Membrane; initial 0. http://www.ncbi.nlm.nih.gov/pubmed/17515956 PMID: 17515956
- MIR146 [c10]: symbol s354; rna; initial 0. http://www.ncbi.nlm.nih.gov/pubmed/18383392 PMID: 18383392
- MIR146 [c10]: symbol s352; gene; initial 0. http://www.ncbi.nlm.nih.gov/pubmed/18383392 PMID: 18383392
- MIR155 [c10]: symbol s250; gene; initial 0. http://www.ncbi.nlm.nih.gov/pubmed/18383392 PMID: 18383392
- MIR155 [c10]: symbol s244; antisense rna; initial 0. http://www.ncbi.nlm.nih.gov/pubmed/18383392 PMID: 18383392
- MIR346 [c10]: symbol s341; rna; initial 0. http://www.ncbi.nlm.nih.gov/pubmed/19342689 PMID: 19342689
- MIR346 [c10]: symbol s340; gene; initial 0. http://www.ncbi.nlm.nih.gov/pubmed/19342689 PMID: 19342689
- MMP1 [c10]: symbol s249; rna; initial 0. http://www.ncbi.nlm.nih.gov/pubmed/18383392 PMID: 18383392 http://www.ncbi.nlm.nih.gov/pubmed/18281366 PMID: 18281366 http://www.ncbi.nlm.nih.gov/pubmed/17665400 PMID: 17665400 http://www.ncbi.nlm.nih.gov/pubmed/15496955 PMID: 15496955 http://www.ncbi.nlm.nih.gov/pubmed/17134501 PMID: 17134501 http://www.ncbi.nlm.nih.gov/pubmed/19563633 PMID: 19563633 http://www.ncbi.nlm.nih.gov/pubmed/12905466 PMID: 12905466
- MMP1 [c10]: symbol s248; gene; initial 0. http://www.ncbi.nlm.nih.gov/pubmed/18383392 PMID: 18383392 http://www.ncbi.nlm.nih.gov/pubmed/18281366 PMID: 18281366 http://www.ncbi.nlm.nih.gov/pubmed/17665400 PMID: 17665400 http://www.ncbi.nlm.nih.gov/pubmed/15496955 PMID: 15496955 http://www.ncbi.nlm.nih.gov/pubmed/17134501 PMID: 17134501 http://www.ncbi.nlm.nih.gov/pubmed/19563633 PMID: 19563633 http://www.ncbi.nlm.nih.gov/pubmed/12905466 PMID: 12905466
- MMP3 [c10]: symbol s247; rna; initial 0. http://www.ncbi.nlm.nih.gov/pubmed/18383392 PMID: 18383392 http://www.ncbi.nlm.nih.gov/pubmed/18281366 PMID: 18281366 http://www.ncbi.nlm.nih.gov/pubmed/17652167 PMID: 17652167 http://www.ncbi.nlm.nih.gov/pubmed/17134501 PMID: 17134501 http://www.ncbi.nlm.nih.gov/pubmed/18250114 PMID: 18250114 http://www.ncbi.nlm.nih.gov/pubmed/19563633 PMID: 19563633 http://www.ncbi.nlm.nih.gov/pubmed/12905466 PMID: 12905466 http://www.ncbi.nlm.nih.gov/pubmed/19290479 PMID: 19290479
- MMP3 [c10]: symbol s246; gene; initial 0. http://www.ncbi.nlm.nih.gov/pubmed/18383392 PMID: 18383392 http://www.ncbi.nlm.nih.gov/pubmed/18281366 PMID: 18281366 http://www.ncbi.nlm.nih.gov/pubmed/17652167 PMID: 17652167 http://www.ncbi.nlm.nih.gov/pubmed/17134501 PMID: 17134501 http://www.ncbi.nlm.nih.gov/pubmed/18250114 PMID: 18250114 http://www.ncbi.nlm.nih.gov/pubmed/19563633 PMID: 19563633 http://www.ncbi.nlm.nih.gov/pubmed/12905466 PMID: 12905466 http://www.ncbi.nlm.nih.gov/pubmed/19290479 PMID: 19290479
- MSN: symbol s955; protein; in Membrane; initial 0. http://www.ncbi.nlm.nih.gov/pubmed/17515956 PMID: 17515956
- MYD88: symbol s779; protein; in Membrane; initial 0. http://www.ncbi.nlm.nih.gov/pubmed/18452992 PMID: 18452992 http://www.ncbi.nlm.nih.gov/pubmed/17134501 PMID: 17134501
- MYL12B: symbol s1106; protein; in Membrane; initial 0. http://www.ncbi.nlm.nih.gov/pubmed/19563633 PMID: 19563633
- MYL6,9 (phosphorylated) [Membrane]: symbol s947; protein; initial 0. http://www.ncbi.nlm.nih.gov/pubmed/17665400 PMID: 17665400 http://www.ncbi.nlm.nih.gov/pubmed/17515956 PMID: 17515956 http://www.ncbi.nlm.nih.gov/pubmed/19710928 PMID: 19710928
- MYL6,9 [Membrane]: symbol s946; protein; initial 0. http://www.ncbi.nlm.nih.gov/pubmed/17665400 PMID: 17665400 http://www.ncbi.nlm.nih.gov/pubmed/17515956 PMID: 17515956 http://www.ncbi.nlm.nih.gov/pubmed/19710928 PMID: 19710928
- NAMPT [c10]: symbol s234; rna; initial 0. http://www.ncbi.nlm.nih.gov/pubmed/12905466 PMID: 12905466
- NAMPT [c10]: symbol s233; gene; initial 0. http://www.ncbi.nlm.nih.gov/pubmed/12905466 PMID: 12905466
- NCF/CYBB/CYBA: symbol s1188; complex; in Membrane; initial 0. KEGG http://www.genome.jp/kegg-bin/show_pathway?hsa04670+4689
- NFAT5 (phosphorylated) [Membrane]: symbol s922; protein; initial 0. http://www.ncbi.nlm.nih.gov/pubmed/17134501 PMID: 17134501 http://www.ncbi.nlm.nih.gov/pubmed/19710928 PMID: 19710928
- NFAT5 [Membrane]: symbol s921; protein; initial 0. http://www.ncbi.nlm.nih.gov/pubmed/17134501 PMID: 17134501 http://www.ncbi.nlm.nih.gov/pubmed/19710928 PMID: 19710928
- NFKB1 [nucleus]: symbol s334; protein; initial 0. http://www.ncbi.nlm.nih.gov/pubmed/18452992 PMID: 18452992 http://www.ncbi.nlm.nih.gov/pubmed/18205922 PMID: 18205922 http://www.ncbi.nlm.nih.gov/pubmed/19290479 PMID: 19290479
- NFKB1 [Membrane]: symbol s176; protein; initial 0. http://www.ncbi.nlm.nih.gov/pubmed/18452992 PMID: 18452992 http://www.ncbi.nlm.nih.gov/pubmed/18205922 PMID: 18205922 http://www.ncbi.nlm.nih.gov/pubmed/19290479 PMID: 19290479
- NFKB1/MAP3K8: symbol s313; complex; in Membrane; initial 0. http://www.ncbi.nlm.nih.gov/pubmed/19290479 PMID: 19290479
- NFKBIA [c10]: symbol s198; rna; initial 0. http://www.ncbi.nlm.nih.gov/pubmed/18454843 PMID: 18454843
- NFKBIA [c10]: symbol s197; gene; initial 0. http://www.ncbi.nlm.nih.gov/pubmed/18454843 PMID: 18454843
- NFKBIA (phosphorylated) [Membrane]: symbol s152; protein; initial 0. http://www.ncbi.nlm.nih.gov/pubmed/18454843 PMID: 18454843
- NFKBIA [Membrane]: symbol s151; protein; initial 0. http://www.ncbi.nlm.nih.gov/pubmed/18454843 PMID: 18454843
- NLK (phosphorylated) [Membrane]: symbol s1180; protein; initial 0. http://www.ncbi.nlm.nih.gov/pubmed/19842941 PMID: 19842941
- NLK [Membrane]: symbol s1179; protein; initial 0. http://www.ncbi.nlm.nih.gov/pubmed/19842941 PMID: 19842941
- NRAS: symbol s440; protein; in Membrane; initial 0. http://www.ncbi.nlm.nih.gov/pubmed/19290479 PMID: 19290479
- NRF1: symbol s732; protein; in nucleus; initial 0. http://www.ncbi.nlm.nih.gov/pubmed/18629129 PMID: 18629129
- PARD3: symbol s937; protein; in Membrane; initial 0. http://www.ncbi.nlm.nih.gov/pubmed/17134501 PMID: 17134501
- PARD6A (phosphorylated) [Membrane]: symbol s467; protein; initial 0. http://www.ncbi.nlm.nih.gov/pubmed/19290479 PMID: 19290479
- PARD6A [Membrane]: symbol s466; protein; initial 0. http://www.ncbi.nlm.nih.gov/pubmed/19290479 PMID: 19290479
- PARVG/ILK: symbol s1197; complex; in Membrane; initial 0
- PDE4B [Golgi apparatus]: symbol s302; protein; initial 0. http://www.ncbi.nlm.nih.gov/pubmed/18454843 PMID: 18454843 http://www.ncbi.nlm.nih.gov/pubmed/17652167 PMID: 17652167
- PDE4B [c10]: symbol s225; gene; initial 0. http://www.ncbi.nlm.nih.gov/pubmed/18454843 PMID: 18454843 http://www.ncbi.nlm.nih.gov/pubmed/17652167 PMID: 17652167
- PDE4B [c10]: symbol s224; rna; initial 0. http://www.ncbi.nlm.nih.gov/pubmed/18454843 PMID: 18454843 http://www.ncbi.nlm.nih.gov/pubmed/17652167 PMID: 17652167
- PDE3A (phosphorylated) [Membrane]: symbol s1108; protein; initial 0. KEGG http://www.genome.jp/kegg/
- PDE3A [Membrane]: symbol s1107; protein; initial 0. KEGG http://www.genome.jp/kegg/
- PDGFA: symbol s1048; protein; in default; initial 0
- PDGFA/PDGFRA: symbol s1203; complex; in Membrane; initial 0
- PDGFRA: symbol s1049; protein; in Membrane; initial 0. http://www.ncbi.nlm.nih.gov/pubmed/15496955 PMID: 15496955
- PDIA3/HLA-A/B2M: symbol s1196; complex; in endoplasmic reticulum; initial 0
- PELI1: symbol s172; protein; in Membrane; initial 0. http://www.ncbi.nlm.nih.gov/pubmed/18452992 PMID: 18452992
- PELI2: symbol s173; protein; in Membrane; initial 0. http://www.ncbi.nlm.nih.gov/pubmed/18452992 PMID: 18452992
- PERP [c10]: symbol s1010; rna; initial 0. http://www.ncbi.nlm.nih.gov/pubmed/17134501 PMID: 17134501
- PERP [c10]: symbol s1009; gene; initial 0. http://www.ncbi.nlm.nih.gov/pubmed/17134501 PMID: 17134501
- PHKA2 (phosphorylated) [Membrane]: symbol s948; protein; initial 0. http://www.ncbi.nlm.nih.gov/pubmed/17134501 PMID: 17134501
- PHKA2 [Membrane]: symbol s821; protein; initial 0. http://www.ncbi.nlm.nih.gov/pubmed/17134501 PMID: 17134501
- PI3,4,5-P_sub_3: symbol s1008; simple molecule; in Membrane; initial 0
- PI4,5-P_sub_2: symbol s1007; simple molecule; in Membrane; initial 0
- PIK3AP1/PIK3R5: symbol s1223; complex; in Membrane; initial 0
- PIK3R5: symbol s383; protein; in Membrane; initial 0
- PIP4K2B: symbol s929; protein; in Membrane; initial 0. http://www.ncbi.nlm.nih.gov/pubmed/19563633 PMID: 19563633
- PKD2L1: symbol s1231; protein; in Membrane; initial 0
- PLA2G2A (phosphorylated) [Membrane]: symbol s960; protein; initial 0
- PLA2G2A [Membrane]: symbol s615; protein; initial 0
- PLCB2: symbol s943; protein; in Membrane; initial 0. http://www.ncbi.nlm.nih.gov/pubmed/17515956 PMID: 17515956
- PLXNB1: symbol s944; protein; in Membrane; initial 0. http://www.ncbi.nlm.nih.gov/pubmed/17134501 PMID: 17134501
- PMAIP1 [c10]: symbol s718; rna; initial 0. http://www.ncbi.nlm.nih.gov/pubmed/19290479 PMID: 19290479
- PMAIP1 [c10]: symbol s717; gene; initial 0. http://www.ncbi.nlm.nih.gov/pubmed/19290479 PMID: 19290479
- PP1R3B: symbol s826; protein; in Membrane; initial 0
- PP2A: symbol s387; protein; in Membrane; initial 0. http://www.ncbi.nlm.nih.gov/pubmed/19290479 PMID: 19290479
- PPBP: symbol s979; protein; in default; initial 0. http://www.ncbi.nlm.nih.gov/pubmed/17875202 PMID: 17875202 http://www.ncbi.nlm.nih.gov/pubmed/17134501 PMID: 17134501
- PPP1CA: symbol s1111; protein; in Membrane; initial 0. http://www.ncbi.nlm.nih.gov/pubmed/19563633 PMID: 19563633
- PPP1R12B: symbol s945; protein; in Membrane; initial 0. http://www.ncbi.nlm.nih.gov/pubmed/17134501 PMID: 17134501
- PPP1R15A [endoplasmic reticulum]: symbol s301; protein; initial 0. http://www.ncbi.nlm.nih.gov/pubmed/18454843 PMID: 18454843
- PPP1R15A [c10]: symbol s215; rna; initial 0. http://www.ncbi.nlm.nih.gov/pubmed/18454843 PMID: 18454843
- PPP1R15A [c10]: symbol s214; gene; initial 0. http://www.ncbi.nlm.nih.gov/pubmed/18454843 PMID: 18454843
- PPP3CB: symbol s823; protein; in Membrane; initial 0. http://www.ncbi.nlm.nih.gov/pubmed/17134501 PMID: 17134501
- PRKACG: symbol s952; protein; in Membrane; initial 0. http://www.ncbi.nlm.nih.gov/pubmed/17515956 PMID: 17515956
- PRKCD: symbol s956; protein; in Membrane; initial 0. http://www.ncbi.nlm.nih.gov/pubmed/17134501 PMID: 17134501
- PRKCH: symbol s930; protein; in Membrane; initial 0. http://www.ncbi.nlm.nih.gov/pubmed/19710928 PMID: 19710928
- PTGS2 [Membrane]: symbol s1092; protein; initial 0. http://www.ncbi.nlm.nih.gov/pubmed/18454843 PMID: 18454843 http://www.ncbi.nlm.nih.gov/pubmed/18452992 PMID: 18452992 http://www.ncbi.nlm.nih.gov/pubmed/18205922 PMID: 18205922 http://www.ncbi.nlm.nih.gov/pubmed/17652167 PMID: 17652167
- PTGS2 [c10]: symbol s207; rna; initial 0. http://www.ncbi.nlm.nih.gov/pubmed/18454843 PMID: 18454843 http://www.ncbi.nlm.nih.gov/pubmed/18452992 PMID: 18452992 http://www.ncbi.nlm.nih.gov/pubmed/18205922 PMID: 18205922 http://www.ncbi.nlm.nih.gov/pubmed/17652167 PMID: 17652167
- PTGS2 [c10]: symbol s206; gene; initial 0. http://www.ncbi.nlm.nih.gov/pubmed/18454843 PMID: 18454843 http://www.ncbi.nlm.nih.gov/pubmed/18452992 PMID: 18452992 http://www.ncbi.nlm.nih.gov/pubmed/18205922 PMID: 18205922 http://www.ncbi.nlm.nih.gov/pubmed/17652167 PMID: 17652167
- PTK2B (phosphorylated) [Membrane]: symbol s864; protein; initial 0. http://www.ncbi.nlm.nih.gov/pubmed/17515956 PMID: 17515956
- PTK2B [Membrane]: symbol s863; protein; initial 0. http://www.ncbi.nlm.nih.gov/pubmed/17515956 PMID: 17515956
- PTPN11 (phosphorylated) [Membrane]: symbol s438; protein; initial 0. http://www.ncbi.nlm.nih.gov/pubmed/19290479 PMID: 19290479
- PTPN11 [Membrane]: symbol s437; protein; initial 0. http://www.ncbi.nlm.nih.gov/pubmed/19290479 PMID: 19290479
- PTPN6: symbol s766; protein; in Membrane; initial 0. http://www.ncbi.nlm.nih.gov/pubmed/17665400 PMID: 17665400 http://www.ncbi.nlm.nih.gov/pubmed/12905466 PMID: 12905466
- PVRL1,3/PTPRC: symbol s1219; complex; in Membrane; initial 0. http://www.ncbi.nlm.nih.gov/pubmed/12905466 PMID: 12905466
- PXN: symbol s978; protein; in Membrane; initial 0. http://www.ncbi.nlm.nih.gov/pubmed/18629129 PMID: 18629129 http://www.ncbi.nlm.nih.gov/pubmed/17515956 PMID: 17515956
- PYGB (phosphorylated) [Membrane]: symbol s829; protein; initial 0. http://www.ncbi.nlm.nih.gov/pubmed/17515956 PMID: 17515956
- PYGB [Membrane]: symbol s827; protein; initial 0. http://www.ncbi.nlm.nih.gov/pubmed/17515956 PMID: 17515956
- RAC1,2: symbol s764; protein; in Membrane; initial 0. http://www.ncbi.nlm.nih.gov/pubmed/17515956 PMID: 17515956 http://www.ncbi.nlm.nih.gov/pubmed/12905466 PMID: 12905466 http://www.ncbi.nlm.nih.gov/pubmed/19290479 PMID: 19290479
- RAF1 (phosphorylated) [Membrane]: symbol s452; protein; initial 0. http://www.ncbi.nlm.nih.gov/pubmed/19290479 PMID: 19290479
- RAF1 [Membrane]: symbol s451; protein; initial 0. http://www.ncbi.nlm.nih.gov/pubmed/19290479 PMID: 19290479
- RAP1B (phosphorylated) [Membrane]: symbol s951; protein; initial 0. http://www.ncbi.nlm.nih.gov/pubmed/19563633 PMID: 19563633
- RAP1B [Membrane]: symbol s939; protein; initial 0. http://www.ncbi.nlm.nih.gov/pubmed/19563633 PMID: 19563633
- RAPGEF1: symbol s1110; protein; in Membrane; initial 0. http://www.ncbi.nlm.nih.gov/pubmed/18454843 PMID: 18454843 http://www.ncbi.nlm.nih.gov/pubmed/19563633 PMID: 19563633
- RASGRP3: symbol s940; protein; in Membrane; initial 0. http://www.ncbi.nlm.nih.gov/pubmed/16817978 PMID: 16817978 http://www.ncbi.nlm.nih.gov/pubmed/19563633 PMID: 19563633
- RB1 (phosphorylated) [Membrane]: symbol s942; protein; initial 0. http://www.ncbi.nlm.nih.gov/pubmed/19563633 PMID: 19563633
- RB1 [Membrane]: symbol s941; protein; initial 0. http://www.ncbi.nlm.nih.gov/pubmed/19563633 PMID: 19563633
- RDX: symbol s819; protein; in Membrane; initial 0. http://www.ncbi.nlm.nih.gov/pubmed/17134501 PMID: 17134501
- RHOA: symbol s335; protein; in Membrane; initial 0. http://www.ncbi.nlm.nih.gov/pubmed/18629129 PMID: 18629129 http://www.ncbi.nlm.nih.gov/pubmed/19563633 PMID: 19563633
- RHOQ: symbol s817; protein; in Membrane; initial 0
- RIPK1: symbol s103; protein; in Membrane; initial 0. http://www.ncbi.nlm.nih.gov/pubmed/19191904 PMID: 19191904
- RIPK1/TRAF6: symbol s104; complex; in Membrane; initial 0. http://www.ncbi.nlm.nih.gov/pubmed/19191904 PMID: 19191904
- RIPK2: symbol s326; protein; in Membrane; initial 0. http://www.ncbi.nlm.nih.gov/pubmed/18205922 PMID: 18205922
- RPS6KA1 (phosphorylated) [nucleus]: symbol s816; protein; initial 0. http://www.ncbi.nlm.nih.gov/pubmed/17515956 PMID: 17515956
- RPS6KA1 [nucleus]: symbol s815; protein; initial 0. http://www.ncbi.nlm.nih.gov/pubmed/17515956 PMID: 17515956
- RPS6KA5: symbol s737; protein; in nucleus; initial 0. http://www.ncbi.nlm.nih.gov/pubmed/17134501 PMID: 17134501
- RPS6KB1 (phosphorylated) [Membrane]: symbol s695; protein; initial 0. http://www.ncbi.nlm.nih.gov/pubmed/19290479 PMID: 19290479
- RPS6KB1 [Membrane]: symbol s694; protein; initial 0. http://www.ncbi.nlm.nih.gov/pubmed/19290479 PMID: 19290479
- RUNX1: symbol s178; protein; in Membrane; initial 0. http://www.ncbi.nlm.nih.gov/pubmed/18454843 PMID: 18454843
- S100A10: symbol s1142; protein; in Membrane; initial 0. http://www.ncbi.nlm.nih.gov/pubmed/18250114 PMID: 18250114 http://www.ncbi.nlm.nih.gov/pubmed/15479887 PMID: 15479887 http://www.ncbi.nlm.nih.gov/pubmed/19563633 PMID: 19563633
- SARM: symbol s96; protein; in Membrane; initial 0
- SARM1: symbol s237; protein; in Membrane; initial 0. http://www.ncbi.nlm.nih.gov/pubmed/18452992 PMID: 18452992
- SERPINE1 [c10]: symbol s1005; rna; initial 0
- SERPINE1 [c10]: symbol s1004; gene; initial 0
- SH2D1A: symbol s813; protein; in Membrane; initial 0. http://www.ncbi.nlm.nih.gov/pubmed/17134501 PMID: 17134501
- SHC2 (phosphorylated) [Membrane]: symbol s811; protein; initial 0. http://www.ncbi.nlm.nih.gov/pubmed/17134501 PMID: 17134501
- SHC2 [Membrane]: symbol s810; protein; initial 0. http://www.ncbi.nlm.nih.gov/pubmed/17134501 PMID: 17134501
- SLC25A5: symbol s809; protein; in Mitochondrion; initial 0. http://www.ncbi.nlm.nih.gov/pubmed/19710928 PMID: 19710928
- SLC2A2: symbol s807; protein; in Membrane; initial 0. http://www.ncbi.nlm.nih.gov/pubmed/17134501 PMID: 17134501
- SLC3A2: symbol s1152; protein; in Membrane; initial 0
- SLC7A7: symbol s1151; protein; in Membrane; initial 0. http://www.ncbi.nlm.nih.gov/pubmed/18250114 PMID: 18250114
- SLC7A7/SLC3A2: symbol s1153; complex; in Membrane; initial 0
- SLC9A1: symbol s806; protein; in Membrane; initial 0. http://www.ncbi.nlm.nih.gov/pubmed/17515956 PMID: 17515956
- SMAD5: symbol s800; protein; in Membrane; initial 0. http://www.ncbi.nlm.nih.gov/pubmed/19563633 PMID: 19563633
- SMAD7: symbol s799; protein; in Membrane; initial 0. http://www.ncbi.nlm.nih.gov/pubmed/17594488 PMID: 17594488 http://www.ncbi.nlm.nih.gov/pubmed/17911418 PMID: 17911418 http://www.ncbi.nlm.nih.gov/pubmed/19710928 PMID: 19710928
- SMURF1: symbol s397; protein; in Membrane; initial 0. http://www.ncbi.nlm.nih.gov/pubmed/19290479 PMID: 19290479
- SOD2 [Mitochondrion]: symbol s300; protein; initial 0. http://www.ncbi.nlm.nih.gov/pubmed/18454843 PMID: 18454843